# Fenpiverinium bromide (INN)
KEGG drug D07070

[Properties]
- Formula: C22H29N2O. Br
- Exact mass: 416.1463
- Mol weight: 417.38

[Efficacy]
- Muscarinic acetylcholine receptor antagonist

[Pathways of the targets]
- Neuroactive ligand-receptor interaction (hsa04080)
- Cholinergic synapse (hsa04725)

[Classification]
- Anatomical Therapeutic Chemical (ATC) classification > A ALIMENTARY TRACT AND METABOLISM > A03 DRUGS FOR FUNCTIONAL GASTROINTESTINAL DISORDERS > A03A DRUGS FOR FUNCTIONAL GASTROINTESTINAL DISORDERS > A03AB Synthetic anticholinergics, quaternary ammonium compounds > A03AB21 Fenpiverinium
- Target-based classification of drugs > G Protein-coupled receptors > Rhodopsin family > Acetylcholine (muscarinic) > CHRM

[Comment]
- Quaternary ammonium compound
- ATC code: A03AB21

[Cross-references]
- CAS: 125-60-0
- PubChem: 51091412
- LigandBox: D07070
- J-GLOBAL: J300.501A
